Automatic matches of the figure's words to Homo sapiens gene names (unchecked): SLC31A1, ICE1, AMBP, RPN1, EBF1, IFNB1, MECR, EBF2

Caption: Model of cold stress and ethylene signaling pathway in soybean seedlings. Dashed lines indicated predicted interactions based on Arabidopsis models, solid lines indicate parameters measured in this study. Changes indicated by cold are solid blue arrows, additional changes in the cold due to ethylene pathway stimulation are open green arrows, and ethylene pathway inhibition in solid orange arrows.
Paper: The Ethylene Signaling Pathway Negatively Impacts CBF/DREB-Regulated Cold Response in Soybean (Glycine max). Jennifer D. Robison, et al. Front Plant Sci. 2019;10:121. PMC6396728, F9
Pathway figure: Model of cold stress and ethylene signaling pathway in soybean seedlings
